Glycolysis / Gluconeogenesis in an organism that the file does not name
Subsystem of OptFlux repository model iRsp1095, a genome-scale metabolic model of an organism that the file does not name. It holds 17 reactions.

1. phosphoglyceromutase (RXN0419)
   2-Phospho-D-glycerate <=> 3-Phospho-D-glycerate  (cytosol)

2. phosphoglycerate kinase (RXN0418)
   ATP + 3-Phospho-D-glycerate <=> 3-Phospho-D-glyceroylphosphate + ADP  (cytosol)

3. glyceraldehyde-3-phosphate dehydrogenase (RXN0417)
   D-Glyceraldehyde3-phosphate + Orthophosphate + NAD <=> H + 3-Phospho-D-glyceroylphosphate + NADH  (cytosol)

4. glucokinase (RXN0414)
   D-Glucose + ATP <=> H + D-Glucose6-phosphate + ADP  (cytosol)

5. glucose-6-phosphate isomerase (RXN0415)
   D-Glucose6-phosphate <=> D-Fructose6-phosphate  (cytosol)

6. 6-phosphofructokinase (RXN0416)
   ATP + D-Fructose6-phosphate => H + D-Fructose1,6-bisphosphate + ADP  (cytosol)

7. phosphoglucomutase (RXN0038)
   D-Glucose1-phosphate <=> D-Glucose6-phosphate  (cytosol)

8. alcohol dehydrogenase class III (RXN0422)
   Ethanol + NAD <=> Acetaldehyde + H + NADH  (cytosol)

9. aldehyde dehydrogenase (RXN0029)
   Acetaldehyde + H2O + NAD <=> 2 H + Acetate + NADH  (cytosol)

10. phosphopyruvate hydratase (RXN0420)
   2-Phospho-D-glycerate <=> H2O + Phosphoenolpyruvate  (cytosol)

11. pyruvate kinase (RXN0412)
   H + Phosphoenolpyruvate + dADP => dATP + Pyruvate  (cytosol)

12. pyruvate dehydrogenase (RXN0421)
   NAD + Pyruvate + CoA => NADH + Acetyl-CoA + CO2  (cytosol)

13. pyruvate kinase (RXN0411)
   H + GDP + Phosphoenolpyruvate => GTP + Pyruvate  (cytosol)

14. pyruvate kinase (RXN0413)
   dGDP + H + Phosphoenolpyruvate => dGTP + Pyruvate  (cytosol)

15. pyruvate kinase (RXN0410)
   H + Phosphoenolpyruvate + ADP => ATP + Pyruvate  (cytosol)

16. aldehyde dehydrogenase (RXN0030)
   H2O + NAD + D-Glyceraldehyde <=> 2 H + NADH + D-Glycerate  (cytosol)

17. aldehyde dehydrogenase (RXN0031)
   H2O + 4-Aminobutyraldehyde + NAD <=> 2 H + 4-Aminobutanoate + NADH  (cytosol)